Compound: 2-Deoxy-scyllo-inosose
KEGG compound C17209
Also called: 2-Deoxyinosose; 2-Deoxy-L-scyllo-inosose

Properties:
* Formula: C6H10O5
* Exact mass: 162.0528
* Mol weight: 162.14

Reactions:
* D-Glucose 6-phosphate <=> 2-Deoxy-scyllo-inosose + Orthophosphate (R08617, EC 4.2.3.124)
* 2-Deoxy-scyllo-inosose + L-Glutamine <=> 2-Deoxy-scyllo-inosamine + 2-Oxoglutaramate (R08890, EC 2.6.1.100)

Pathways:
* Neomycin, kanamycin and gentamicin biosynthesis (map00524)
* Biosynthesis of secondary metabolites (map01110)

Cross-references:
* PubChem: 96023617
* ChEBI: 64796
* NIKKAJI: J485.865D
